GLYCOSPHINGOLIPID METABOLISM in Cricetulus griseus
Subsystem of iCHOv1, a genome-scale metabolic model of Cricetulus griseus. It holds 13 reactions and 4 genes.

1. RE2677
   N-acylsphingosine + UDPgalactose → D-galactosyl-N-acylsphingosine + H+ + UDP  (cytosol)
   MetaNetX MNXR103717

2. RE2666
   D-galactosyl-N-acylsphingosine + UDPgalactose → Digalactosylceramide + H+ + UDP  (cytosol)
   MetaNetX MNXR96196

3. RE2677
   N-acylsphingosine + UDPgalactose → D-galactosyl-N-acylsphingosine + H+ + UDP  (extracellular space)
   MetaNetX MNXR103717

4. RE2677
   N-acylsphingosine + UDPgalactose → D-galactosyl-N-acylsphingosine + H+ + UDP  (golgi apparatus)
   MetaNetX MNXR103717

5. RE2677
   N-acylsphingosine + UDPgalactose → D-galactosyl-N-acylsphingosine + H+ + UDP  (nucleus)
   MetaNetX MNXR103717

6. RE2677
   N-acylsphingosine + UDPgalactose → D-galactosyl-N-acylsphingosine + H+ + UDP  (endoplasmic reticulum)
   Genes: LOC100772408
   MetaNetX MNXR103717

7. RE2680
   D-glucosyl-N-acylsphingosine + UDPgalactose → Galactosyl glucosyl ceramide + H+ + UDP  (cytosol)
   MetaNetX MNXR103718

8. RE2722
   Galactosyl glucosyl ceramide + 3'-Phosphoadenylyl sulfate → Lactosylceramide sulfate + Adenosine 3',5'-bisphosphate  (cytosol)
   Genes: Gal3st1
   MetaNetX MNXR103722

9. UDP-GlcNAc:betaGal beta-1,3-N-acetylglucosaminyltransferase 3, Golgi apparatus
   D-glucosyl-N-acylsphingosine + UDPgalactose → Galactosyl glucosyl ceramide + H+ + UDP  (golgi apparatus)
   Genes: B4galt6

10. RE2722
   Galactosyl glucosyl ceramide + 3'-Phosphoadenylyl sulfate → Lactosylceramide sulfate + Adenosine 3',5'-bisphosphate  (golgi apparatus)
   Genes: Gal3st1
   MetaNetX MNXR103722

11. Galactosylceramidase
   Psychosine(1+); Galactosylsphingosine + H2O ⇌ D-Galactose + Sphingosine cytosol  (lysosome)
   Genes: Galc
   MetaNetX MNXR103720

12. RE2718
   Psychosine(1+); Galactosylsphingosine + 3'-Phosphoadenylyl sulfate → Psychosine sulfate + H+ + Adenosine 3',5'-bisphosphate  (cytosol)
   Genes: Gal3st1
   MetaNetX MNXR103721

13. RE2718
   Psychosine(1+); Galactosylsphingosine + 3'-Phosphoadenylyl sulfate → Psychosine sulfate + H+ + Adenosine 3',5'-bisphosphate  (golgi apparatus)
   Genes: Gal3st1
   MetaNetX MNXR103721

Genes: Gal3st1, LOC100772408, B4galt6, Galc